A drug group

Class
- Antineoplastic
- DG01677  Alkylating agent
- DG01678  Nitrogen mustard analog

Name of this drug group: Melphalan
KEGG drug group DG00676

Members
- D00369  Melphalan (JP19/USP/INN)  <JP>
- D08173  Melphalan hydrochloride  <US>

Comment
- ATC code: L01AA03
